PARD6A: innate immunity interactions
Curated in InnateDB. Organism: Homo sapiens.

- Complex of 3 interactors (physical association). anti bait coimmunoprecipitation, endothelial cell, PMID 17057644
- PARD6A interacts with CDC42 (physical association). two hybrid, PMID 10934474; two hybrid, PMID 11260256; pull down, PMID 11260256; affinity chromatography technology, PMID 10873802; affinity chromatography technology, PMID 14676191
- PARD6A interacts with PRKCI (physical association). anti bait coimmunoprecipitation, PMID 17057644; two hybrid, PMID 11260256; affinity chromatography technology, PMID 14676191; affinity chromatography technology, PMID 11257119; affinity chromatography technology, PMID 12813044; two hybrid, PMID 21516116
- PARD6A interacts with PRKCZ (physical association). anti tag coimmunoprecipitation, PMID 17350623; anti tag coimmunoprecipitation, PMID 17057644; two hybrid, PMID 11260256; pull down, PMID 10873802; coimmunoprecipitation, epithelial cell, colorectal adenocarcinoma cell line, PMID 10873802; affinity chromatography technology, PMID 14676191
- RAC1 interacts with PARD6A (physical association). two hybrid, PMID 11260256; pull down, PMID 11260256; affinity chromatography technology, PMID 10873802